MNXR149927: steroid 22S-hydroxylase

Reaction: (22S)-22-hydroxycampest-4-en-3-one (MNXM1371528) + an oxidized flavin (MNXM729100) + H2O (WATER) = a reduced flavin (MNXM728238) + campest-4-en-3-one (MNXM735332) + O2 (MNXM735438)
Not balanced or not checked.
Compounds:
- (22S)-22-hydroxycampest-4-en-3-one (MNXM1371528; chebi:72330), C28H46O2, charge 0, SMILES CC(C)[C@H](C)C[C@H](O)[C@@H](C)[C@H]1CC[C@H]2[C@@H]3CCC4=CC(=O)CC[C@]4(C)[C@H]3CC[C@]12C
- an oxidized flavin (MNXM729100; chebi:60531), C12H8N4O2*, charge -1, SMILES [*]N1C2=CC(C)=C(C)C=C2N=C2C(=O)[N-]C(=O)N=C21
- H2O (WATER; mnx:WATER), H2O, charge 0, SMILES [H]O[H]
- a reduced flavin (MNXM728238; chebi:62787), C12H11N4O2*, charge 0, SMILES [*]N1C2=CC(C)=C(C)C=C2NC2=C1NC(=O)NC2=O
- campest-4-en-3-one (MNXM735332; chebi:18534), C28H46O, charge 0, SMILES CC(C)[C@H](C)CC[C@@H](C)[C@H]1CC[C@H]2[C@@H]3CCC4=CC(=O)CC[C@]4(C)[C@H]3CC[C@]12C
- O2 (MNXM735438; chebi:15379), O2, charge 0, SMILES O=O
EC numbers: 1.14.14.178 (steroid 22S-hydroxylase)

The same reaction in each source database:
- MetaCyc RXN-4231: campest-4-en-3-one + dioxygen + a reduced [NADPH-hemoprotein reductase] => (22S)-22-hydroxy-campest-4-en-3-one + H2O + an oxidized [NADPH-hemoprotein reductase]
